CDH3
Organism: Homo sapiens

Complexes listed under this subunit:
- CDH3 x2 [PDB; PDB:6ztr, PDB:4zmx, PDB:4zmw, PDB:4zmt, PDB:5jyl, PDB:4zmq, PDB:8hyi, PDB:4zmv]